Organism: Mus musculus

Ligands in cell-cell communication lists:
- Slurp1 (Secreted Ly-6/uPAR-related protein 1): listed by CellChatDB v2, LIANA mouse consensus, OmniPath ligrecextra; SLURP signalling; secreted signaling; KEGG: mmu04080; PMID 29192197
- Slurp2 (Secreted Ly-6/uPAR domain-containing protein 2): listed by CellChatDB v2, OmniPath ligrecextra; SLURP signalling; secreted signaling; KEGG: mmu04080; PMID 27485575
- Acetylcholine: listed by MEBOCOST; metabolite receptor
- Ach (made or released through Chat+Slc18a3): listed by NeuronChatDB; Neurotransmitter

Receptor: Chrna3
Protein name: Neuronal acetylcholine receptor subunit alpha-3